ATP8B1-CDC50A P4-ATPase complex
Organism: Homo sapiens
Complex Portal accession: CPX-6282
Also called: ATP8B1-CDC50A flippase complex; Class 1b flippase complex
Assembly: Heterodimer

A membrane pump which actively translocates, or flips, phospholipids across cell membranes from the exoplasmic to the cytoplasmic leaflet of the lipid bilayer. This generates and maintains membrane lipid asymmetry, a property essential for a wide variety of cellular processes such as vesicle budding and intracellular vesicle trafficking. Transport is accomplished by cyclic changes between two main enzyme conformations, during which the ATP8B1 ATPase is phosphorylated by ATP at a conserved aspartate residue (Asp-454) and subsequently dephosphorylated. CDC50 proteins are required for transport of P4‐ATPases from the endoplasmic reticulum to their final destinations and may also affect the catalytic cycle of the complex. Preferentially translocates phosphatidylcholine in the plasma membrane.

Properties: ATP-dependent phosphorylation induces a large rotational movement of the actuator domain of the ATPase around the phosphorylation site in the phosphorylation domain. This is accompanied by lateral shifts of the first and second transmembrane helices, thereby allowing phospholipid binding. The phospholipid head group passes through the hydrophilic cleft, while the acyl chain is exposed toward the lipid environment.

Gene Ontology: plasma membrane (GO:0005886); ATP binding (GO:0005524); ATPase activity (GO:0016887); phospholipid-translocating ATPase complex (GO:1990531); phosphatidylcholine flippase activity (GO:0140345)

Components:
- ATP8B1 (Phospholipid-transporting ATPase IC, UniProt O43520), 1 copy
- CDC50A (Cell cycle control protein 50A, UniProt Q9NV96), 1 copy

Disease: Cholestasis, progressive familial intrahepatic, 1 (PFIC1) [MONDO:0008892]: A disorder characterized by early onset of cholestasis that progresses to hepatic fibrosis, cirrhosis, and end-stage liver disease before adulthood.; Cholestasis, benign recurrent intrahepatic, 1 (BRIC1) [MONDO:0009469]: A disorder characterized by intermittent episodes of cholestasis without progression to liver failure. There is initial elevation of serum bile acids, followed by cholestatic jaundice which generally spontaneously resolves after periods of weeks to months. The cholestatic attacks vary in severity and duration. Patients are asymptomatic between episodes, both clinically and biochemically.; Cholestasis of pregnancy, intrahepatic 1 (ICP1) [EFO:0009048] A liver disorder of pregnancy. It presents during the second or, more commonly, the third trimester of pregnancy with intense pruritus which becomes more severe with advancing gestation and cholestasis. Cholestasis results from abnormal biliary transport from the liver into the small intestine. ICP1 causes fetal distress, spontaneous premature delivery and intrauterine death. ICP1 patients have spontaneous and progressive disappearance of cholestasis after delivery.
EC: 7.6.2.1
Rhea reactions: RHEA:38567
Evidence: physical interaction evidence used in manual assertion (ECO:0000353); intact:EBI-26441578
References: PMID 27458383, PMID 20961850, PMID 26567335, PMID 30509129, PMID 25315773